# Lrrk2 (leucine-rich repeat kinase 2)

Organism: Rattus norvegicus
Source: PhosphoSitePlus kinase-substrate dataset
Notation: residue and position, then seven residues on each side, with modifiable residues in lower case

Substrates (2):
- Rab29 (RAB29, member RAS oncogene family): S72 AGQERFTsMTRLYYR in Ras (in vivo and in vitro, human kinase)
- Syn1 (synapsin I): T339 sGNWKtNtGsAMLEQ in Synapsin_C (in vivo, mouse kinase); T337 SVsGNWKtNtGsAML in Synapsin_C (in vivo, mouse kinase); T339 sGNWKtNtGsAMLEQ in Synapsin_C (in vitro, human kinase); T337 SVsGNWKtNtGsAML in Synapsin_C (in vitro, human kinase)
